Relations of Homo sapiens SNORA81 in Comparative Toxicogenomics Database, through Pathway Commons

SNORA81 is affected by 17beta-estradiol [PMID 23019147]; valproic acid [PMID 29154799].